Ortholog: mucosa-associated lymphoid tissue lymphoma translocation protein 1
KEGG ortholog K07369
Symbol: MALT1
EC: 3.4.22.-

## Pathways
- NF-kappa B signaling pathway (map04064)
- C-type lectin receptor signaling pathway (map04625)
- T cell receptor signaling pathway (map04660)
- B cell receptor signaling pathway (map04662)
- Shigellosis (map05131)
- Tuberculosis (map05152)

## Diseases
- Combined immunodeficiency (H00093)

## Functional classification
- KEGG Orthology (KO) > Brite Hierarchies > Protein families: metabolism > Peptidases and inhibitors
- Peptidases and inhibitors > Cysteine peptidases > Family C14: caspase family

## Genes in model organisms
- Homo sapiens (human): MALT1
- Mus musculus (house mouse): Malt1
- Caenorhabditis elegans (nematode): malt-1
- Rattus norvegicus (rat): Malt1
- Danio rerio (zebrafish): malt2, malt1, malt3

## References
- Uren AG et al. Identification of paracaspases and metacaspases: two ancient families of caspase-like proteins, one of which plays a key role in MALT lymphoma. Mol Cell 6:961-7 (2000) doi:10.1016/S1097-2765(05)00086-9
